Melatonin biosynthesis in Homo sapiens (Human)

Class: Aromatic compound metabolism

Sub-pathway: melatonin from serotonin
Step 1 of 2: Serotonin N-acetyltransferase, gene AANAT, UniProt Q16613, EC 2.3.1.87
  a 2-arylethylamine + acetyl-CoA = an N-acetyl-2-arylethylamine + CoA + H(+) [RHEA:20497] PMID:11313340
  serotonin + acetyl-CoA = N-acetylserotonin + CoA + H(+) [RHEA:25217] PMID:10722724, PMID:11313340
  tryptamine + acetyl-CoA = N-acetyltryptamine + CoA + H(+) [RHEA:66196] PMID:10722724, PMID:11313340
  2-phenylethylamine + acetyl-CoA = N-(2-phenylethyl)acetamide + CoA + H(+) [RHEA:66148] PMID:10722724, PMID:11313340
  tyramine + acetyl-CoA = N-acetyltyramine + CoA + H(+) [RHEA:66136] PMID:10722724, PMID:11313340
  Location: Cytoplasm
  Function: Catalyzes the N-acetylation of serotonin to N-acetylserotonin, the penultimate step in melatonin biosynthesis. It is the key regulatory enzyme controlling the circadian rhythm of melatonin production in the pineal gland. In addition to serotonin, AANAT acetylates several other arylalkylamines, including tryptamine, 2-phenylethylamine, and tyramine.
Step 1 of 2: Acetylserotonin O-methyltransferase, gene ASMT, UniProt P46597, EC 2.1.1.4
  melatonin + S-adenosyl-L-homocysteine + H(+) => N-acetylserotonin + S-adenosyl-L-methionine [RHEA:15573] PMID:22775292
  Evidence for the pathway: curator inference (PMID:22775292)
